RHEA:81483: 4-methoxyphenol + S-adenosyl-L-methionine = 1,4-dimethoxybenzene + S-adenosyl-L-homocysteine + H(+)

Left side:
- 4-methoxyphenol [p-methoxyphenol]: CHEBI:69441; formula C7H8O2, charge 0; SMILES COc1ccc(O)cc1
- S-adenosyl-L-methionine [S-adenosyl-L-methionine zwitterion]: CHEBI:59789; formula C15H23N6O5S, charge 1; SMILES C[S+](CC[C@H]([NH3+])C(=O)[O-])C[C@H]1O[C@@H](n2cnc3c(N)ncnc32)[C@H](O)[C@@H]1O
Right side:
- 1,4-dimethoxybenzene: CHEBI:179261; formula C8H10O2, charge 0; SMILES COc1ccc(OC)cc1
- S-adenosyl-L-homocysteine [S-adenosyl-L-homocysteine zwitterion]: CHEBI:57856; formula C14H20N6O5S, charge 0; SMILES Nc1ncnc2c1ncn2[C@@H]1O[C@H](CSCC[C@H]([NH3+])C(=O)[O-])[C@@H](O)[C@H]1O
- H(+) [hydron]: CHEBI:15378; formula H, charge 1; SMILES [H+]
Reaction SMILES (left to right): COC1=CC=C(O)C=C1.C[S+](CC[C@H]([NH3+])C(=O)[O-])C[C@H]1O[C@@H](N2C=NC3=C2N=CN=C3N)[C@H](O)[C@@H]1O>>COC1=CC=C(OC)C=C1.NC1=NC=NC2=C1N=CN2[C@@H]1O[C@H](CSCC[C@H]([NH3+])C(=O)[O-])[C@@H](O)[C@H]1O.[H+]
Status: approved, chemically balanced.

Literature: PMID:38632532
